Organism: Homo sapiens
Source: OmniPath curated transcription factor targets

Targets, with the resources that list them (1):
- CREB1 (cAMP responsive element binding protein 1): KEGG

Transcription factor: ITGB3 (integrin subunit beta 3)
